Pathway figure: ZMP: A Master Regulator of One-Carbon Metabolism
Paper: ZMP: A Master Regulator of One-Carbon Metabolism. Gregory S. Ducker, et al. Mol Cell. 2015 Jan 22;57(2):203-204. PMC4470396, F1
Text mining of the figure suggests these Homo sapiens genes: BRAP, NT5C2, MFAP1, ATIC, AKR1B10

Caption: The purine intermediate ZMP (highlighted in pink) is a positive regulator of expression of tetrahydrofolate genes involved in one-carbon metabolism. ZMP can also be produced from ATP via the histidine biosynthesis pathway. A conserved riboswitch is activated by ZMP binding, leading to expression of metabolic genes highlighted in pink. GlyA (glycine hydroxymethyltransferase), FolD (5,10-methylene-tetrahydrofolate dehydrogenase/5,10-methylene-tetrahydrofolate cyclohydrolase), Fhs (formate tetrahydrofolate ligase), PurH (AICAR formyltransferase/IMP cyclohydrolase).
